A biosynthetic gene cluster
Organism: Aspergillus oryzae (NCBI taxon 5062)
Biosynthetic class: PKS
Locus: AB196490.1
Annotation: completeness unknown, quality questionable.

Genes, in cluster order
- aflT (BAE71313.1): putative ABC transporter. predicted role: transport
- pksA (BAE71314.1): polyketide synthase. predicted role: biosynthetic; domain order SAT - PKS_KS(Iterative-KS) - PKS_AT - PT - PP-binding - Thioesterase
- nor-1 (BAE71315.1): norsolorinic acid reductase. predicted role: biosynthetic, additional; domain order PKS_KR
- fas-2 (BAE71316.1): fatty acid synthase alpha subunit. predicted role: biosynthetic, additional; domain order PKS_KS(Iterative-KS) - ACPS
- fas-1 (BAE71317.1): fatty acid synthase beta subunit. predicted role: biosynthetic, additional; domain order PKS_AT - PKS_AT
- aflR (BAE71318.1): regulatory protein
- aflJ (BAE71319.1): possible transcriptional modulator. predicted role: biosynthetic, additional
- adhA (BAE71320.1): short chain alcohol dehydrogenase. predicted role: biosynthetic, additional
- estA (BAE71321.1): esterase. predicted role: biosynthetic, additional
- norA (BAE71322.1): reductase/dehydrogenase. predicted role: biosynthetic, additional
- ver-1 (BAE71323.1): reductase/dehydrogenase. predicted role: biosynthetic, additional; domain order PKS_KR
- verA (BAE71324.1): monooxygenase. predicted role: biosynthetic, additional; domains p450
- avnA (BAE71325.1): cytochrome P450 monooxygenase. predicted role: biosynthetic, additional; domains p450
- verB (BAE71326.1): desaturase. predicted role: biosynthetic, additional; domains p450
- avfA (BAE71327.1): cytochrome P450 monooxygenase
- omtB (BAE71328.1): o-methyltransferase B. predicted role: biosynthetic, additional
- omtA (BAE71329.1): o-methyltransferase A. predicted role: biosynthetic, additional
- ordA (BAE71330.1): oxidoreductase A;oxidoreductase/cytochrome P450 monooxygenase. predicted role: biosynthetic, additional; domains p450
- vbs (BAE71331.1): versicolorin B synthase. predicted role: biosynthetic, additional; domains DAO
- cypX (BAE71332.1): cytochrome P450 monooxygenase. predicted role: biosynthetic, additional; domains p450
- moxY (BAE71333.1): putative monooxygenase. predicted role: other
- ordB (BAE71334.1): oxidreductase B/ cytochrome P450 monooxygenase
- hypA (BAE71335.1): hypothetical protein

References: PMID 16391082, doi:10.1021/ja01082a031, doi:10.32598/ijt.15.2.787.1, doi:10.1128/jb.93.1.59-64.1967

This cluster makes aflatoxin G1 (MIBiG BGC0000004).

Compounds
- aflatoxin G1: C17H12O7, 328.0583 Da; SMILES COC1=C2C3=C(C(=O)OCC3)C(=O)OC2=C4[C@H]5C=CO[C@H]5OC4=C1; bioactivity: cytotoxic, antibacterial at 10.0 µg/mL; structure evidence: NMR [doi:10.1021/ja01082a031]; database ids npatlas:NPA014300, pubchem:14421